Autophagy in Anti-Cancer and Health Promoting Effects of Cordycepin
The Role of Autophagy in Anti-Cancer and Health Promoting Effects of Cordycepin. Yu-Ying Chen, et al. Molecules. 2021 Aug;26(16):4954. PMC8400201, F1

The anti-cancer mechanisms of cordycepin-induced autophagy. Various stress conditions, such as metabolic starvation, hypoxia, and DNA damage, initiate the autophagic process. Stress conditions inhibit mechanistic target of rapamycin (mTOR), leading to the activation of Unc-51-like kinase 1 (ULK1) complex, which triggers the formation of the phagophore by activating the “initiation complex”. Cordycepin could cause DNA damage and trigger the inhibition of the mTOR pathway to induce cancer cell death. The phosphatidylethanolamine-conjugated form of Microtubule-associated protein 1A/1B-light chain 3-II (LC3-II), which is converted from LC3-I by ATG4-dependent cleavage, is critically involved in the fusion of mature autophagosomes and lysosomes. The autophagolysosome, which is already fused with a lysosome, could then result in the degradation and recycling of metabolites. Cordycepin also upregulates LC3-II expression, leading to autophagy in cancer cells.

Automatic matches of the figure's words to Homo sapiens gene names (unchecked): ATG13, ATG14, MTOR
